ZDS, zeta-carotene desaturase (Arabidopsis thaliana)

Lipid-related gene in the LIPID MAPS Proteome Database (LMP011446). Gene ID 819647. UniProt Q38893.

Synonyms: PDE181; PIGMENT DEFECTIVE EMBRYO 181; PRE ZETA-CAROTENE DESATURASE PRECURSOR; SPC1; SPONTANEOUS CELL DEATH 1; T9J14.18; ZDS; zeta-carotene desaturase
Alternate names: zeta-carotene desaturase
EC Number: 1.3.5.6
Summary: Involved in the biosynthesis of carotenes and xanthophylls, reduces zeta-carotene to lycopene.
Catalytic Activity: 9,9'-di-cis-zeta-carotene + 2 quinone = 7,9,7',9'-tetra-cis-lycopene + 2 quinol. {ECO:0000269 PubMed:9914519}.
Cofactor: Name=decylplastoquinone; Xref=ChEBI:CHEBI:72953; Evidence={ECO:0000250}; Name=6-decylubiquinone; Xref=ChEBI:CHEBI:52020; Evidence={ECO:0000250}; Note=Lipophilic quinones such as decyl-plastoquinone or decyl- ubiquinone. {ECO:0000250};
Function: Catalyzes the conversion of zeta-carotene to lycopene via the intermediary of neurosporene. It carries out two consecutive desaturations (introduction of double bonds) at positions C-7 and C-7'. Shows stereoselectivity toward trans C15- C15'zeta-carotene double bond. The zeta-carotene produced by the phytoene desaturase PDS has a C15-C15' double bond in the cis configuration and it requires isomerization before being recognized as substrate by ZDS. The main product is 7,9,7',9'- tetra-cis-lycopene (pro-lycopene). {ECO:0000269 PubMed:9914519}.
Pathway: Carotenoid biosynthesis; lycopene biosynthesis.
Similarity: Belongs to the zeta carotene desaturase family. {ECO:0000305}.
Subcellular Location: Plastid, chloroplast. Plastid, chromoplast.
KEGG pathways: Biosynthesis of secondary metabolites; Carotenoid biosynthesis; Metabolic pathways
GO function: 7,9,9'-tricis-neurosporene:quinone oxidoreductase activity (IEA); 9,9'-dicis-carotene:quinone oxidoreductase activity (IEA); carotene 7,8-desaturase activity (IEA)
GO process: 9,9'-di-cis-zeta-carotene desaturation to 7,9,7',9'-tetra-cis-lycopene (IEA); carotenoid biosynthetic process (IEA)
GO component: chloroplast (IDA); chloroplast envelope (IDA); chromoplast (IEA)
Domains: Amine oxidase; NAD(P)-binding domain; Zeta-carotene desaturase